Organism: Helicobacter pylori (strain P12)

Member: S-adenosylmethionine:tRNA ribosyltransferase-isomerase, gene queA (HPP12_0382), UniProt B6JKW1, EC 2.4.99.17
  7-aminomethyl-7-carbaguanosine(34) in tRNA + S-adenosyl-L-methionine = epoxyqueuosine(34) in tRNA + adenine + L-methionine + 2 H(+) [RHEA:32155]
  Location: Cytoplasm
  Function: Transfers and isomerizes the ribose moiety from AdoMet to the 7-aminomethyl group of 7-deazaguanine (preQ1-tRNA) to give epoxyqueuosine (oQ-tRNA).
  Evidence for the pathway: by sequence model
Member: NADPH-dependent 7-cyano-7-deazaguanine reductase, gene queF (HPP12_1385), UniProt B6JNQ5, EC 1.7.1.13
  7-aminomethyl-7-carbaguanine + 2 NADP(+) = 7-cyano-7-carbaguanine + 2 NADPH + 3 H(+) [RHEA:13409]
  Location: Cytoplasm
  Function: Catalyzes the NADPH-dependent reduction of 7-cyano-7-deazaguanine (preQ0) to 7-aminomethyl-7-deazaguanine (preQ1).
  Evidence for the pathway: by sequence model
Member: Queuine tRNA-ribosyltransferase, gene tgt (HPP12_0280), UniProt B6JKL0, EC 2.4.2.29
  7-aminomethyl-7-carbaguanine + guanosine(34) in tRNA = 7-aminomethyl-7-carbaguanosine(34) in tRNA + guanine [RHEA:24104]
  Cofactors: Zn(2+)
  Evidence for the pathway: by sequence model

Pathway: tRNA-queuosine biosynthesis (trna modification) in Helicobacter pylori (strain P12).
